Regulon: TmcR regulon
Species: Desulfovibrio vulgaris Hildenborough
Database: RegPrecise 3
Biological process: Energy metabolism
Regulator family: Rrf2
Regulator locus tag: DVU0269
Regulog: TmcR - Desulfovibrionales
Regulator type: Transcription factor
Size: 9 genes in 1 operons
Method: comparative genomics reconstruction; positions are relative to the first gene's start codon

Regulated operons:
- tmcD-tmcC-tmcB-tmcA-DVU0262-DVU0261-mtrA-divK-DVU0258. Site: TTGTCTACCATGACAGTAGTATT at -182 (score 5.9). Genes: tmcD (DVU0266): hypothetical protein; tmcC (DVU0265): Transmembrane complex, integral membrane protein; tmcB (DVU0264): Transmembrane complex, ferredoxin, 2 [4Fe-4S]; tmcA (DVU0263): cytochrome c class III; DVU0262: hypothetical protein; DVU0261: Universal stress protein family; mtrA (DVU0260): response regulator receiver protein; divK (DVU0259): response regulator receiver protein; DVU0258: multi-sensor signal transduction histidine kinase.
